Organism: Mus musculus
Source: UbiBrowser, known E3 ligase substrates

Substrates (1):
- Rhoa (ras homolog family member A): PMID 22199232

E3 family: BTB_OTHER
E3 ubiquitin ligase: Kctd13 (potassium channel tetramerisation domain containing 13)
